# HLA-DQA1
Organism: Homo sapiens
Identifier: P01909
Protein name: HLA class II histocompatibility antigen, DQ alpha 1 chain

Regulation collected from pathway and interaction resources:
1. MARCHF9 (E3 ubiquitin-protein ligase MARCHF9) inhibits HLA-DQA1 [SIGNOR; PMID 19457934]
2. ILF3 (Interleukin enhancer-binding factor 3) regulates transcription of HLA-DQA1 [TRRUST; PMID 7651394]
3. RFX5 (DNA-binding protein RFX5) induces transcription of HLA-DQA1 [ENCODE-distal, ENCODE-proximal, KEGG, TRRUST, DoRothEA confidence A; PMID 11258423]
4. RFXANK (DNA-binding protein RFXANK) induces transcription of HLA-DQA1 [TRRUST; PMID 11258423]
5. RFXAP (Regulatory factor X-associated protein) induces transcription of HLA-DQA1 [TRRUST; PMID 11258423]
6. Small molecules without a cited paper, each acts on HLA-DQA1: 208908, 667490 [CancerDrugsDB]
7. Binding partners, no direction known: APLP1 [HPRD, SPIKE; PMID 16169070]; CD74 [HINT, HPRD, IntAct, Lit-BM-17, Macrophage, SPIKE; PMID 16242130, 28364043, 38687785, 25241761, 2391366]; HCRT [HINT, SPIKE; PMID 14769912, 33961781, 17145710]; HLA-DQB1 [HINT, IntAct, Lit-BM-17, Macrophage, SPIKE; PMID 11376336, 14769912, 15020763, 17629515, 21199956, 23063329, 24136005, 24777060, 25948817, 27568928, 28364043, 29255035, 29997244, 30455354, 30952805, 31748512, 31873306, 31974305, 33961781, 34417258, 34433824, 35065967, 38135691, 38687785, 17145710]; LRIF1 [HPRD, SPIKE; PMID 16169070]; SH3GL2 [HPRD, SPIKE; PMID 16169070, 16713569]; TLE1 [HPRD, SPIKE; PMID 16169070]; UNC119 [HPRD, SPIKE; PMID 16169070]

Intercellular roles and location: cell surface, cell surface ligand, extracellular, intracellular, ligand, plasma membrane, plasma membrane transmembrane, transmembrane